NADH-quinone oxidoreductase subunit L (nuoL, PA2647); also called NADH dehydrogenase I subunit L, NDH-1 subunit L, NUO12

Organism: Pseudomonas aeruginosa PAO1
Location: Cell inner membrane; Multi-pass membrane protein
General function: Involved in NADH dehydrogenase (ubiquinone) activity
Specific function: NDH-1 shuttles electrons from NADH, via FMN and iron- sulfur (Fe-S) centers, to quinones in the respiratory chain. The immediate electron acceptor for the enzyme in this species is believed to be ubiquinone. Couples the redox reaction to proton translocation (for every two electrons transferred, four hydrogen ions are translocated across the cytoplasmic membrane), and thus conserves the redox energy in a proton gradient

Reactions
Ubiquinol-8 + Acceptor <=> Ubiquinone-1 + Reduced acceptor
"a menaquinone" + 4 Hydrogen ion + NADH => "a menaquinol" + NAD
4 Hydrogen ion + NADH + "a menaquinone" => NAD + "a menaquinol"

Metabolites
2-Demethylmenaquinol 8; 2-Demethylmenaquinone 8; Hydrogen ion; Hydroquinone; Menaquinol 8; NAD; NADH; Quinone; Ubiquinol-1; Ubiquinol-8; Ubiquinone-1; Ubiquinone-8

Gene Ontology
Function: catalytic activity; NADH dehydrogenase (quinone) activity; NADH dehydrogenase (ubiquinone) activity; NADH dehydrogenase activity; oxidoreductase activity; oxidoreductase activity, acting on NADH or NADPH
Process: ATP synthesis coupled electron transport; cellular metabolic process; electron transport chain; generation of precursor metabolites and energy; metabolic process; oxidation reduction; respiratory electron transport chain